Pathway figure: All roads lead to Rome: vascular inflammation
Paper: The quest for immunotherapy in atherosclerosis: CANTOS study, interleukin-1β and vascular inflammation. Valmore Bermúdez, et al. J Thorac Dis. 2018 Jan;10(1):64-69. PMC5863198, F1
Automatic matches of the figure's words to Homo sapiens gene names (unchecked): APOA1, CETP, NLRP3, IL1B, RAC1, VIL1

Caption: All roads lead to Rome: vascular inflammation. Multiple pro-inflammatory pathways can participate in triggering and amplifying endothelial dysfunction, offering multiple venues to explore, target wise. IL-1 pathway blockade offers three targets worth exploring: blocking the cytokine (canakinumab), its receptor (anakinra) or IL-1 receptor antagonist therapy. In regards to cholesterol synthesis, besides the obvious hypolipemic effect observed with statins, it can also be argued that they lower geranyl-geranyl-pyrophosphate, and in this, lowering Rac1 activation. Ergo, farnesylation inhibition is also an attractive target for oxidative stress control. As for immunization, conventional and experimental vaccines have been proposed. Rac1 activation it’s common pathway of endothelial inflammation for C. pneumoniae, so a pathogen-specific therapeutic vaccine is viable target. Vaccines against neoantigens such as ApoB100, and specific common epitopes which are conserved even after LDL modification, are underway. Finally, using ApoA1 mimetics is a direct way to accelerate and increase the efficacy of reverse cholesterol transport. IL, interleukin; TNF-α, tumor necrosis factor-α; Rac1, Ras-related C3 botulinum toxin substrate 1; SMC, smooth muscle cell; VLDL, very low-density lipoprotein; HDL, high density lipoprotein; LDL, low density lipoprotein; mLDL, modified low density lipoprotein; ApoB100, apolipoprotein B100; HMG-CoA, hydroxy-methyl-glutaryl coenzyme A; NLRP3, Nod-like receptor family pyrin domain containing 3; NF-κβ, nuclear factor-κβ; JNK, c-Jun N-terminal kinase; p38, p38 mitogen-activated protein kinases.
